MNXR97968: Ethanolamine ammonia-lyase

Reaction: ethanolamine = NH4(+) + acetaldehyde
Mass and charge balanced.
EC numbers: 4.3.1.7 (ethanolamine ammonia-lyase)

The same reaction in each source database:
- BiGG ETHAAL (Ethanolamine ammonia-lyase): Acetaldehyde + Ammonium = Ethanolamine
- KEGG R00749 (ethanolamine ammonia-lyase (acetaldehyde-forming)): Ethanolamine <=> Acetaldehyde + Ammonia
- MetaCyc ETHAMLY-RXN: ethanolamine => ammonium + acetaldehyde
- Rhea 15313: ethanolamine = acetaldehyde + NH4(+)
- ModelSEED rxn00539 (ethanolamine ammonia-lyase (acetaldehyde-forming); Ethanolamine ammonia-lyase; R00749; ethanolamine ammonia-lyase; ethanolamine deaminase): Aminoethanol = NH3 + Acetaldehyde
- ModelSEED rxn30017 (Ethanolamine ammonia-lyase; ETHAAL; ethanolamine ammonia-lyase; ethanolamine ammonia-lyase (acetaldehyde-forming); ethanolamine deaminase): Aminoethanol = NH3 + Acetaldehyde
- VMH ETHAAL: Ethanolamine => Ammonium + Acetaldehyde
- VMH HMR_0647: Ethanolamine => Ammonium + Acetaldehyde
